Ubiquitin E3 ligase (CUL1, FBXO6, RBX1, SKP1)
Homo sapiens, CORUM

A family of ubiquitin ligase subunits (FBXO2, FBXO6, FBXO17, FBXO27, and FBXO44) target glycoproteins through their attached glycans. Each family member has differing specificity for glycosylated substrates.

Functions: ubiquitin-dependent protein catabolic process; glycoprotein catabolic process; ERAD pathway
Cell line: COS7 cells
Purification: anti tag coimmunoprecipitation
Reference: PMID 18203720

Subunits (4):
- FBXO6 (F-box protein 6): F-box only protein 6
- CUL1 (cullin 1): Cullin-1
- RBX1 (ring-box 1): E3 ubiquitin-protein ligase RBX1
- SKP1 (S-phase kinase associated protein 1): S-phase kinase-associated protein 1
